OTX2 (Homo sapiens): relations recorded in Comparative Toxicogenomics Database
Pathway Commons computed the links between genes from records about chemicals. Many just mean that two genes share a chemical or a treatment in the cited papers.

OTX2 has its expression controlled by BMP4 [PMID 34480604]; FGF1 [PMID 34480604]; HGF [PMID 34480604]; INHBA [PMID 34480604]; NOG [PMID 27188386]; WNT3A [PMID 34480604].
OTX2 is affected by 5-fluorouracil [PMID 30518710]; CHIR 99021 [PMID 34480604]; CHIR-98014 [PMID 22723015]; L-ascorbic acid [PMID 34480604]; L-ascorbic acid 2-phosphate [PMID 34480604]; Resveratrol [PMID 23557933]; Silver [PMID 26551752]; XAV939 [PMID 34480604]; aflatoxin B1 [PMID 27153756, 30157460]; all-trans-retinoic acid [PMID 16211290, 16788091, 20488242, 21427059, 21934132, 31600526 and 1 more]; arsenite(3-) [PMID 23974009]; benzo[a]pyrene [PMID 27901495]; bis(2-ethylhexyl) phthalate [PMID 32949729]; bisphenol A [PMID 33476716]; bisphenol F [PMID 33476716]; captan [PMID 32949729]; carbamazepine [PMID 25979313]; carbaryl [PMID 32949729]; deltamethrin [PMID 32949729]; dieldrin [PMID 32949729]; dorsomorphin [PMID 27188386]; hexachlorocyclohexane [PMID 32949729]; hexachlorophene [PMID 32949729]; methylmercury chloride [PMID 28001369]; panobinostat [PMID 27188386].
OTX2 is affected by phenylmercury acetate [PMID 26272509, 27188386]; rotenone [PMID 32949729]; sodium arsenite [PMID 28589171]; trichostatin A [PMID 22723015, 24935251, 26272509, 27188386]; triclosan [PMID 30510588]; valproic acid [PMID 19136453, 20546886, 21427059, 22723015, 23179753, 24383497 and 8 more].